An enzyme

[Reaction]
- guanosine 5'-triphosphate 3'-diphosphate + H2O = guanosine 3',5'-bis(diphosphate) + phosphate

[Reactions in KEGG]
- Guanosine 3'-diphosphate 5'-triphosphate + H2O <=> Guanosine 3',5'-bis(diphosphate) + Orthophosphate (R03409)

[Substrates]
- guanosine 5'-triphosphate 3'-diphosphate; H2O

[Products]
- guanosine 3',5'-bis(diphosphate); phosphate

[Pathways]
- Purine metabolism (map00230)
- Metabolic pathways (map01100)

Name of this enzyme: guanosine-5'-triphosphate,3'-diphosphate phosphatase
EC 3.6.1.40
Class: Hydrolases > Acting on acid anhydrides > In phosphorus-containing anhydrides
Systematic name: guanosine-5'-triphosphate-3'-diphosphate 5'-phosphohydrolase
Also called: pppGpp 5'-phosphohydrolase; guanosine 5'-triphosphate-3'-diphosphate 5'-phosphohydrolase; guanosine pentaphosphatase; guanosine pentaphosphate phosphatase; guanosine 5'-triphosphate 3'-diphosphate 5'-phosphatase; guanosine pentaphosphate phosphohydrolase

[Comment]
- Also hydrolyses other guanosine 5'-triphosphate derivatives with at least one unsubstituted phosphate group on the 3'-position, but not GTP, ATP or adenosine 5'-triphosphate 3'-diphosphate.

[Orthologs]
- exopolyphosphatase / guanosine-5'-triphosphate,3'-diphosphate pyrophosphatase (ppx-gppA, K01524): E. coli ppx, gpp

[History]
- EC 3.6.1.40 created 1986, modified 2010

[References]
- Hara A and Sy J. Guanosine 5'-triphosphate, 3'-diphosphate 5'-phosphohydrolase. Purification and substrate specificity. J Biol Chem 258:1678-83 (1983) PMID:6130093
